Relations of Homo sapiens TADA2A in Comparative Toxicogenomics Database, through Pathway Commons

TADA2A is affected by (-)-epigallocatechin 3-gallate [PMID 22079256]; FR900359 [PMID 37730182]; Lactic Acid [PMID 30851411]; acrolein [PMID 32699268]; all-trans-retinoic acid [PMID 33167477]; alpha-pinene [PMID 32699268]; cadmium dichloride [PMID 12160620]; copper(II) sulfate [PMID 19549813, 19789285]; doxorubicin [PMID 29803840]; iron dichloride [PMID 35984750]; methylmercury chloride [PMID 28001369]; ozone [PMID 32699268]; potassium chromate [PMID 22079256]; silicon dioxide [PMID 25351596]; sodium arsenite [PMID 12760830]; urethane [PMID 28818685]; valproic acid [PMID 26272509, 28001369]; volatile organic compound [PMID 32699268]; vorinostat [PMID 27188386].